RHEA:47808: epothilone D + 2 reduced [2Fe-2S]-[ferredoxin] + O2 + 2 H(+) = epothilone B + 2 oxidized [2Fe-2S]-[ferredoxin] + H2O

Left side:
- epothilone D: CHEBI:29579; formula C27H41NO5S, charge 0; SMILES C/C1=C/C[C@@H](/C(C)=C/c2csc(C)n2)OC(=O)C[C@H](O)C(C)(C)C(=O)[C@H](C)[C@@H](O)[C@@H](C)CCC1
- O2 [dioxygen]: CHEBI:15379; formula O2, charge 0; SMILES O=O
- 2 x reduced [2Fe-2S]-[ferredoxin]: GENERIC:10001; reactive part [2Fe-2S](1+) (CHEBI:33738)
- 2 x H(+) [hydron]: CHEBI:15378; formula H, charge 1; SMILES [H+]
Right side:
- epothilone B: CHEBI:31550; formula C27H41NO6S, charge 0; SMILES C/C(=C\c1csc(C)n1)[C@@H]1C[C@@H]2O[C@]2(C)CCC[C@H](C)[C@H](O)[C@@H](C)C(=O)C(C)(C)[C@@H](O)CC(=O)O1
- H2O [water]: CHEBI:15377; formula H2O, charge 0; SMILES O
- 2 x oxidized [2Fe-2S]-[ferredoxin]: GENERIC:10000; reactive part [2Fe-2S](2+) (CHEBI:33737)
Reaction SMILES (left to right): [H][C@@]1(/C(C)=C/C2=CSC(C)=N2)C/C=C(/C)CCC[C@H](C)[C@H](O)[C@@H](C)C(=O)C(C)(C)[C@@H](O)CC(=O)O1.S1[Fe]S[Fe+]1.S1[Fe]S[Fe+]1.O=O.[H+].[H+]>>[H][C@@]1(/C(C)=C/C2=CSC(C)=N2)C[C@]2([H])O[C@]2(C)CCC[C@H](C)[C@H](O)[C@@H](C)C(=O)C(C)(C)[C@@H](O)CC(=O)O1.S1[Fe+]S[Fe+]1.S1[Fe+]S[Fe+]1.[H]O[H]
Status: approved, chemically balanced.

Enzymes curated in Swiss-Prot (1 proteins, 1 organisms):
- Sorangium cellulosum (Polyangium cellulosum): cyp167A1, Epothilone C/D epoxidase (Q9KIZ4; experimental; PMID:10831849)

Literature: PMID:10831849
